CDH3: innate immunity interactions
Curated in InnateDB. Organism: Homo sapiens.

CDH3 interacts with EGR1 (physical association; CDH3 dna). chromatin immunoprecipitation assay, prostate cancer cell line, PMID 19032775
CDH3 physically interacts with CTNND1 (physical interaction). coimmunoprecipitation, epithelial cell, colorectal cancer cell line, PMID 8660921